Pathway: L-methionine biosynthesis via de novo pathway
Organism: Laribacter hongkongensis (strain HLHK9)

Class: Amino-acid biosynthesis

Sub-pathway: O-succinyl-L-homoserine from L-homoserine
Step 1 of 1: Homoserine O-succinyltransferase, gene metXS (LHK_02961), UniProt C1D4Z8, EC 2.3.1.46
  L-homoserine + succinyl-CoA = O-succinyl-L-homoserine + CoA [RHEA:22008]
  Location: Cytoplasm
  Function: Transfers a succinyl group from succinyl-CoA to L-homoserine, forming succinyl-L-homoserine.
  Evidence for the pathway: by sequence model
